Level of organisation: Molecular
Organ: brain
Component: process gene expression (GO:0010467), object brain-derived neurotrophic factor (PR:000004716), action decreased
Upstream events: Inactivated, 5-HTR (serotonin receptors)
Downstream events: Decreased, neuroplasticity
Taxa (evidence): Mammalia (high), rodentia (high), Homo sapiens (moderate)
Life stages: Adult (high), Adults (high), During brain development (moderate)
Sex: Unspecific (moderate)

Name: Brain-derived neurotrophic factor (BDNF) gene expression, reduced
Key event 1329, AOP-Wiki

Part of:
- Network of SSRIs (selective serotonin reuptake inhibitors) (AOP 214, as key event)
- Mental stress to depression (AOP 221, as key event)
- Mental stress to agitation (AOP 222, as key event)
- Serotonin transporter activation to depression (AOP 224, as key event)
- Serotonin transporter activation to agitation (AOP 225, as key event)

How it works:
Brain-derived neurotrophic factor (BDNF) is a neurotrophin gene expressed prominently in the central nervous system. This key event refers specifically to a decrease in BDNF/Bdnf mRNA transcript abundance relative to an appropriate control in a defined biological compartment, typically neural tissue or neural cells.
Foundational studies established that BDNF mRNA is expressed predominantly in the central nervous system (Leibrock et al., 1989). In adult mouse brain, BDNF mRNA is broadly distributed across regions, with highest levels in hippocampus and substantial expression in cerebral cortex; in situ hybridization localized BDNF mRNA to hippocampal pyramidal and granule neurons (Hofer et al., 1990). These findings support the biological relevance of this key event in brain regions important for neuronal plasticity and function.
BDNF transcription is dynamically regulated by neuronal activity. In the mammalian brain, membrane depolarization and calcium influx through voltage-gated calcium channels and NMDA receptors promote transcriptional activation of BDNF, and both rodent and human BDNF genes use multiple promoters that contribute to context-dependent regulation (Park & Poo, 2013).

How it is measured or detected:
- RT-qPCR for targeted quantification of BDNF/Bdnf transcript abundance in neural tissue or cultured neural cells.
- RNA sequencing or other transcriptomic platforms for broader assessment of BDNF transcript levels.
- Northern blot analysis, used in foundational studies to detect and compare BDNF mRNA expression across tissues and brain regions (Leibrock et al., 1989; Hofer et al., 1990).
- In situ hybridization for anatomical localization of BDNF mRNA within specific brain regions or cell populations (Hofer et al., 1990).

Taxonomic applicability:
Taxonomic Applicability
Strongest support: Mammals, especially rodents and humans. Direct evidence for this key event comes primarily from mammalian studies of BDNF mRNA expression and regulation (Leibrock et al., 1989; Hofer et al., 1990; Park & Poo, 2013).
Life Stage Applicability
Supported: During brain development and adulthood; plausibly aging. BDNF is involved in neural development, neuronal differentiation, and synaptic plasticity, and BDNF mRNA is clearly expressed in adult brain (Binder & Scharfman, 2004; Hofer et al., 1990; Park & Poo, 2013). Applicability to aging is biologically plausible, although direct support in the cited primary literature is more limited.
Sex Applicability
Unspecific. BDNF gene expression is a general feature of mammalian brain biology.

References:
Barde, Y.-A., Edgar, D., & Thoenen, H. (1982). Purification of a new neurotrophic factor from mammalian brain. The EMBO Journal, 1(5), 549–553.
Binder, D. K., & Scharfman, H. E. (2004). Brain-derived neurotrophic factor. Growth Factors, 22(3), 123–131.
Hofer, M., Pagliusi, S. R., Hohn, A., Leibrock, J., & Barde, Y.-A. (1990). Regional distribution of brain-derived neurotrophic factor mRNA in the adult mouse brain. The EMBO Journal, 9(8), 2459–2464.
Leibrock, J., Lottspeich, F., Hohn, A., Hofer, M., Hengerer, B., Masiakowski, P., Thoenen, H., & Barde, Y.-A. (1989). Molecular cloning and expression of brain-derived neurotrophic factor. Nature, 341, 149–152.
Park, H., & Poo, M.-m. (2013). Neurotrophin regulation of neural circuit development and function. Nature Reviews Neuroscience, 14(1), 7–23.